One subsystem of Curated model of A. baumannii AYE (BioModels MODEL2406250007), a genome-scale metabolic model of Acinetobacter baumannii AYE: 3 reactions and 6 genes.

1. Na+/glutamate symport
   L-Glutamate [extracellular space] + Sodium [extracellular space] → L-Glutamate [cytosol] + Sodium [cytosol]
   Genes: ABAYE_RS06975 or ABAYE_RS11110
   Rhea 29034, 29033; MetaNetX MNXR100285

2. Intracellular transport
   L-Glutamate [cytosol] → L-Glutamate [endoplasmic reticulum]
   MetaNetX MNXR100301

3. L-glutamate transport via ABC system, EC 3.6.3.21
   ATP [cytosol] + L-Glutamate [extracellular space] + H2O [cytosol] → ADP [cytosol] + L-Glutamate [cytosol] + H+ [cytosol] + Phosphate [cytosol]
   Genes: artP [ABAYE_RS10970] and ABAYE_RS10980 and ABAYE_RS10985 and ABAYE_RS10975
   Rhea 29038, 29035; MetaNetX MNXR100299

Genes: ABAYE_RS06975, ABAYE_RS11110, artP, ABAYE_RS10980, ABAYE_RS10985, ABAYE_RS10975

Subsystem: GLU transport